Organism: Roseobacter denitrificans (strain ATCC 33942 / OCh 114) (Erythrobacter sp. (strain OCh 114)) (Roseobacter denitrificans)

Sub-pathway: pyridoxine 5'-phosphate from D-erythrose 4-phosphate
Step 4 of 5: 4-hydroxythreonine-4-phosphate dehydrogenase, gene pdxA (RD1_3123), UniProt Q164G2, EC 1.1.1.262
  4-(phosphooxy)-L-threonine + NAD(+) = 3-amino-2-oxopropyl phosphate + CO2 + NADH [RHEA:32275]
  Cofactors: Zn(2+), Mg(2+), Co(2+)
  Location: Cytoplasm
  Evidence for the pathway: by sequence model
Step 5 of 5: Pyridoxine 5'-phosphate synthase, gene pdxJ (RD1_1362), UniProt Q16AJ0, EC 2.6.99.2
  3-amino-2-oxopropyl phosphate + 1-deoxy-D-xylulose 5-phosphate = pyridoxine 5'-phosphate + phosphate + 2 H2O + H(+) [RHEA:15265]
  Location: Cytoplasm
  Function: Catalyzes the complicated ring closure reaction between the two acyclic compounds 1-deoxy-D-xylulose-5-phosphate (DXP) and 3-amino-2-oxopropyl phosphate (1-amino-acetone-3-phosphate or AAP) to form pyridoxine 5'-phosphate (PNP) and inorganic phosphate.
  Evidence for the pathway: by sequence model

Pathway: pyridoxine 5'-phosphate biosynthesis (cofactor biosynthesis) in Roseobacter denitrificans (strain ATCC 33942 / OCh 114) (Erythrobacter sp. (strain OCh 114)) (Roseobacter denitrificans).
